Organism: Rhizobium rhizogenes (strain K84 / ATCC BAA-868) (Agrobacterium radiobacter)

Sub-pathway: N(2)-acetyl-L-ornithine from L-glutamate
Step 2 of 4: Acetylglutamate kinase, gene argB (Arad_0695), UniProt B9J8D8, EC 2.7.2.8
  N-acetyl-L-glutamate + ATP = N-acetyl-L-glutamyl 5-phosphate + ADP [RHEA:14629]
  Location: Cytoplasm
  Function: Catalyzes the ATP-dependent phosphorylation of N-acetyl-L-glutamate.
  Evidence for the pathway: by sequence model
Step 3 of 4: N-acetyl-gamma-glutamyl-phosphate reductase, gene argC (Arad_1804), UniProt B9JD13, EC 1.2.1.38
  N-acetyl-L-glutamate 5-semialdehyde + phosphate + NADP(+) = N-acetyl-L-glutamyl 5-phosphate + NADPH + H(+) [RHEA:21588]
  Location: Cytoplasm
  Evidence for the pathway: by sequence model

Pathway: L-arginine biosynthesis (amino-acid biosynthesis) in Rhizobium rhizogenes (strain K84 / ATCC BAA-868) (Agrobacterium radiobacter).
